Organism: Bos taurus
Type: enzyme
General function: Involved in nucleic acid binding

Associated metabolites:
trans-Aconitic acid

Protein: RBM17 protein (gene RBM17, UniProt A7MB77, BMDBP01674)